EC 2.7.7.4: sulfate adenylyltransferase (BRENDA) (part 3 of 6)
Reaction: ATP + sulfate = diphosphate + adenylyl sulfate

Protein in Mus musculus: studied in [Deyrup 1999a, Peck 1974, Shoyab 1972, Alnouti 2006]; bifunctional ATP sulfurylase/adenosine 5'-phosphosulfate kinase [Deyrup 1998, Deyrup 1999b]
Substrates and products in Mus musculus: ATP + sulfate <=> diphosphate + adenylylsulfate [Deyrup 1999a, Peck 1974, Shoyab 1972, Deyrup 1998, Deyrup 1999b]; ATP + CrO42- -> AMP + adenylyl-chromate (the ATP-sulfurylase catalyzes the hydrolysis of ATP to AMP and diphosphate in presence of MoO42-, CrO42-, WO42- or SO32-. The rate of the reaction with MoO42- is almost 100fold faster than the rate with sulfate) [Peck 1974]; ATP + MoO42- -> AMP + adenylylmolybdate (the ATP-sulfurylase catalyzes the hydrolysis of ATP to AMP and diphosphate in presence of MoO42-, CrO42-, WO42- or SO32-. The rate of the reaction with MoO42- is almost 100fold faster than the rate with sulfate) [Peck 1974]; ATP + WO42- -> AMP + adenylyl-wolframate (the ATP-sulfurylase catalyzes the hydrolysis of ATP to AMP and diphosphate in presence of MoO42-, CrO42-, WO42- or SO32-. The rate of the reaction with MoO42- is almost 100fold faster than the rate with sulfate) [Peck 1974]; dATP + SO42- -> diphosphate + deoxyadenylylsulfate [Shoyab 1972]
Metals and ions in Mus musculus: Mg2+ [Peck 1974]; Mn2+ (divalent cation required, Mn2+ is optimal for mammals) [Peck 1974]; Zn2+ [Peck 1974]; Mg2+ (no absolute requirement for metal ions, but activity is increased by Mn2+, Mg2+ and Zn2+) [Shoyab 1972]; Mn2+ (no absolute requirement for metal ions, but activity is increased by Mn2+, Mg2+ and Zn2+) [Shoyab 1972]; Zn2+ (no absolute requirement for metal ions, but activity is increased by Mn2+, Mg2+ and Zn2+) [Shoyab 1972]
Inhibitors (-) in Mus musculus: Ba2+ (2 mM) [Shoyab 1972]; Ca2+ (2 mM) [Shoyab 1972]; deoxyadenylylsulfate (1 mM, in presence of about 20% inhibition) [Shoyab 1972]; EDTA (inhibition is reversed by mn2+, Mg2+, Cu2+, Co2+) [Shoyab 1972]; guanylylsulfate (1 mM, in presence of adenylylsulfate about 20% inhibition) [Shoyab 1972]; inosylylsulfate (1 mM, in presence of adenylylsulfate about 20% inhibition) [Shoyab 1972]; Ni2+ (2 mM) [Shoyab 1972]
KM in Mus musculus: the reaction does not strictly follow Michaelis-Menten kinetics [Shoyab 1972]
Specific activity in Mus musculus: 9.3 µmol/min/mg [Shoyab 1972]
Source tissue in Mus musculus: mastocytoma cell [Peck 1974, Shoyab 1972]; brain [Deyrup 1998]; chondrosarcoma cell [Deyrup 1999b]; duodenum (PAPSs2 mRNA is highly expressed in duodenum) [Alnouti 2006]; kidney (PAPSs1mRNA is detectable in all tissues except for liver of adult mice, highest expression in lung, kidney and uterus) [Alnouti 2006]; kidney (PAPSs2mRNA is expressed in kidney, expression is higher in female than in male mice) [Alnouti 2006]; liver (PAPSs2mRNA expression in liver is higher in female than in male mice, hepatic expression gradually increases from birth until 3 weeks of age and then declines) [Alnouti 2006]; liver (PAPSs2mRNA is expressed in liver) [Alnouti 2006]; lung (PAPSs1mRNA is detectable in all tissues except for liver of adult mice, highest expression in lung, kidney and uterus) [Alnouti 2006]; lung (PAPSs2mRNA is expressed in lung) [Alnouti 2006]; PAPSs2 mRNA is not detectable in brain, gonads, placenta or uterus [Alnouti 2006]; small intestine (PAPSs2 mRNA is highly expressed in small intestine) [Alnouti 2006]; stomach (PAPSs2mRNA is expressed in stomach) [Alnouti 2006]; uterus (PAPSs1mRNA is detectable in all tissues except for liver of adult mice, highest expression in lung, kidney and uterus) [Alnouti 2006]
Variants in Mus musculus: C53A (mutation has no effect on activity) [Deyrup 1998]; C77A (mutation has no effect on activity) [Deyrup 1998]; C84A (mutation has no effect on activity) [Deyrup 1998]; G59A (significant effect on ATP sulfurylase activity, no effect on adenosine 5'-phosphosulfate kinase activity) [Deyrup 1998]; G62A (mutation has no effect on activity) [Deyrup 1998]; G64A (diminished adenosine 5'-phosphosulfate kinase activity) [Deyrup 1998]; K65A (mutation ablates adenosine 5'-phosphosulfate kinase activity while leaving ATP sulfurylase activity intact) [Deyrup 1998]; K65R (mutation ablates adenosine 5'-phosphosulfate kinase activity while leaving ATP sulfurylase activity intact) [Deyrup 1998]; T66A (mutation ablates adenosine 5'-phosphosulfate kinase activity while leaving ATP sulfurylase activity intact) [Deyrup 1998]; D523A (no sulfurylase activity, reduced PAPS kinase activity) [Deyrup 1999b]; H425A (no sulfurylase activity) [Deyrup 1999b]; H428A (no sulfurylase activity) [Deyrup 1999b]; H506A (mutant enzyme shows 91% of the sulfurylase activity compared to that of the wild-type enzyme, reduced PAPS kinase activity) [Deyrup 1999b]; R421A (no sulfurylase activity) [Deyrup 1999b]; R421K (mutant enzyme shows 8% of the sulfurylase activity compared to that of the wild-type enzyme) [Deyrup 1999b]; R468A (no sulfurylase activity) [Deyrup 1999b]; R510A (mutant enzyme shows 90% of the sulfurylase activity compared to that of the wild-type enzyme) [Deyrup 1999b]; R522A (no sulfurylase activity) [Deyrup 1999b]; R522K (no sulfurylase activity) [Deyrup 1999b]
Subunits in Mus musculus: the enzyme consists of a COOH-terminal ATP sulfurylase domain covalently linked through a nonhomologous intervening sequence to an NH2-terminal adenosine 5'-phosphosulfate kinase domain forming a bifunctional fused protein [Deyrup 1999a]
pH optimum in Mus musculus: 8.5 [Shoyab 1972]; 8.8 (synthesis of ATP, enzyme form ATPSm and ATPSc) [Deyrup 1998]
Thermal stability in Mus musculus: 25 °C (2 h, wild-type enzyme and individually expressed ATP sulfurylase domain of the bifunctional are stable) [Deyrup 1999a]; 37 °C (2 h, wild-type enzyme is stable, individually expressed ATP sulfurylase domain of the bifunctional enzyme loses 98% of its activity) [Deyrup 1999a]
Stability in Mus musculus: freezing and thawing inactivates the purified enzyme [Shoyab 1972]
Storage in Mus musculus: 0-4°C, purified enzyme solution, 1 mg protein per ml, 15% loss of activity after 5 weeks [Shoyab 1972]
Cloning in Mus musculus: bifunctional ATP sulfurylase/adenosine 5'-phosphosulfate kinase. Full-length enzyme and its constituent adenosine 5'-phosphosulfate kinase and ATP sulfurylase domains are individually expressed and purified. Expressed protein generated from the ATP-sulfurylase domain alone is fully active in both the forward and the reverse assays. APS kinase-only recombinants exhibit no kinase activity [Deyrup 1999a]
Purification in Mus musculus: bifunctional ATP sulfurylase/adenosine 5'-phosphosulfate kinase. Full-length enzyme and its constituent adenosine 5'-phosphosulfate kinase and ATP sulfurylase domains are individually expressed and purified [Deyrup 1999a]
Names used in Mus musculus: PAPS synthase1 [Alnouti 2006]; PAPS synthase2 [Alnouti 2006]; PAPSS1 [Alnouti 2006]; PAPSs2 [Alnouti 2006]

Protein in Homo sapiens: bifunctional ATP sulfurylase/adenosine 5'-phosphosulfate kinase [Yanagisawa 1998]; PAPSS1 (O43252) (recombinant) [Lansdon 2004]; PAPSS1 (O43252) (bifunctional 3'-phosphoadenosine 5'-phosphosulfate synthase 1) [Schroeder 2012]; PAPSS1 (O43252) [Barrett 2015]; PAPSS1 (O43252), PAPSS2 (O95340) (PAPSS1 (O43252): PAPS synthase 1; PAPSS2 (O95340): PAPS synthase 2) [Mueller 2013]
Natural substrates and products in Homo sapiens: ATP + sulfate -> diphosphate + adenylyl sulfate [Barrett 2015, Mueller 2013]; diphosphate + adenylyl sulfate <=> ATP + sulfate [Mueller 2013]; for human PAPS synthase 1, the steady-state concentration of APS is modelled to be 0.0016 mM, but this may increase up to 0.060 mM under conditions of sulfate excess. The APS concentration for maximal APS kinase activity is 0.015 mM [Mueller 2013]
Substrates and products in Homo sapiens: ATP + sulfate <=> diphosphate + adenylylsulfate [Yanagisawa 1998]; ATP + MoO42- -> AMP + adenylylmolybdate [Lansdon 2004]; ATP + sulfate -> diphosphate + adenylylsulfate [Lansdon 2004]; the bifunctional PAPS synthases 1 and 2 consist of an N-terminal adenosine-5'-phosphosulphate kinase domain and a C-terminal ATP sulphurylase domain connected by a short irregular linker [Schroeder 2012]; substrate binding structure analysis, overview [Mueller 2013]
Cofactors in Homo sapiens: ADP [Barrett 2015]; ATP [Barrett 2015]
Metals and ions in Homo sapiens: Mg2+ (required) [Barrett 2015]
Activators (+) in Homo sapiens: dithiothreitol (activates) [Lansdon 2004]
Inhibitors (-) in Homo sapiens: adenosine 5'-phosphosulfate (competitive with ATP and molybdate) [Lansdon 2004]; ATP [Lansdon 2004]; molybdate [Lansdon 2004]; sulfate [Lansdon 2004]; adenylyl sulfate (APS, binding mode, overview. On the ATP sulfurylase domain that initially produces APS from sulfate and ATP, APS acts as a potent product inhibitor, being competitive with both ATP and sulfate. For the APS kinase domain that phosphorylates APS to PAPS, APS is an uncompetitive substrate inhibitor that can bind both at the ATP/ADP-binding site and the PAPS/APS-binding site; APS, binding mode, overview. On the ATP sulfurylase domain that initially produces APS from sulfate and ATP, APS acts as a potent product inhibitor, being competitive with both ATP and sulfate. For the APS kinase domain that phosphorylates APS to PAPS, APS is an uncompetitive substrate inhibitor that can bind both at the ATP/ADP-binding site and the PAPS/APS-binding site) [Mueller 2013]
Ki in Homo sapiens: 0.000018 mM for adenosine 5'-phosphosulfate (pH 8.0, 30°C) [Lansdon 2004]; 1 mM for ATP (pH 8.0, 30°C, reaction with molybdate) [Lansdon 2004]; 1.1 mM for ATP (pH 8.0, 30°C, reaction with sulfate) [Lansdon 2004]; 1.7 mM for sulfate (pH 8.0, 30°C) [Lansdon 2004]; 14.3 mM for molybdate (pH 8.0, 30°C) [Lansdon 2004]
KM in Homo sapiens: 0.0048 mM for adenylylsulfate (pH 8.0, 30°C) [Lansdon 2004]; 0.0346 mM for diphosphate (pH 8.0, 30°C) [Lansdon 2004]; 0.1 mM for ATP (pH 8.0, 30°C, reaction with molybdate) [Lansdon 2004]; 0.15 mM for ATP (pH 8.0, 30°C, reaction with sulfate) [Lansdon 2004]; 0.16 mM for sulfate (pH 8.0, 30°C) [Lansdon 2004]; 1.3 mM for molybdate (pH 8.0, 30°C) [Lansdon 2004]
Specific activity in Homo sapiens: 0.00012 µmol/min/mg [Lansdon 2004]
Function in Homo sapiens: malfunction (the suppression of PAPSS1 and 2 decreases the levels of obligate cofactor and sulfate donor PAPS and reduce cellular sulfotransferase activity. Endogenous SULT2A1 is not upregulated in PAPSS1/2 double knockdown HepG2 cells, whereas the amount of UGT2B4 mRNA is significantly increased. Mechanism(s) responsible for the PAPSS1/2 knockdown-mediated upregulation of human UGT2B4, overview) [Barrett 2015]; metabolism (all sulfation reactions rely on active sulfate in the form of 3'-phosphoadenosine-5'-phosphosulfate (PAPS). Sulfate is converted to the sulfonucleotide adenylyl sulfate, APS, by the ubiquitous ATP sulfurylase. APS represents a metabolic branchpoint in bacteria and plants, where it is reduced by APS reductase to sulfite, and finally incorporated into primary metabolites after further reduction. Alternatively, APS is phosphorylated by APS kinase to the universal sulfate donor PAPS. In metazoans and humans, ATP sulfurylase and APS kinase reside on one polypeptide, the bifunctional PAPS synthase. All eukaryotic sulfotransferases depend on the provision of active sulfate inthe form of 3'-phospho-adenosine-5'-phosphosulfate (PAPS) for their proper action. The importance of PAPS for sulfation can rival that of ATP for phosphorylation processes. Various regulatory roles of APS in the overall process of PAPS biosynthesis) [Mueller 2013]; metabolism (all sulfation reactions rely on active sulfate in the form of 3'-phosphoadenosine-5'-phosphosulfate (PAPS). Sulfate is converted to the sulfonucleotide adenylyl sulfate, APS, by the ubiquitous ATP sulfurylase. APS represents a metabolic branchpoint in bacteria and plants, where it is reduced by APS reductase to sulfite, and finally incorporated into primary metabolites after further reduction. Alternatively, APS is phosphorylated by APS kinase to the universal sulfate donor PAPS. In metazoans and humans, ATP sulfurylase and APS kinase reside on one polypeptide, the bifunctional PAPS synthase. All eukaryotic sulfotransferases depend on the provision of active sulfate inthe form of 3?-phospho-adenosine-5'-phosphosulfate (PAPS) for their proper action. The importance of PAPS for sulfation can rival that of ATP for phosphorylation processes. Various regulatory roles of APS in the overall process of PAPS biosynthesis) [Mueller 2013]; the bifunctional PAPS synthase comprises a C-terminal ATP sulfurylase domain and an N-terminal APS kinase domain connected by a short irregular linker, no intermediate channeling by the human enzyme. The human PAPS synthases, PAPS synthase 1 (PAPSS1) and PAPS synthase 2 (PAPSS2) are bifunctional enzymes that consist of ATP sulfurylase and APS kinase domains connected by a flexible linker. Adenylyl sulfate, APS, is a highly specific stabilizer of bifunctional PAPS synthases. APS most likely stabilizes the APS kinase part of these proteins by forming a dead-end enzyme-ADP-APS complex at APS concentrations between 0.0005 and 0.005 mM. At higher concentrations, APS may bind to the catalytic centers of ATP sulfurylase [Mueller 2013]
Localisation in Homo sapiens: cytoplasm (isoform PAPSS2 is localised mainly within the cytoplasm) [Schroeder 2012]; nucleus (isoform PAPSS1 is predominantly nuclear) [Schroeder 2012]
Source tissue in Homo sapiens: brain [Yanagisawa 1998, Lansdon 2004]; HEK-293 cell [Schroeder 2012]; HeLa cell [Schroeder 2012]; Hep-G2 cell [Barrett 2015]; liver [Barrett 2015]
Variants in Homo sapiens: knockdown of PAPSS1 and 2 in HepG2 cells [Barrett 2015]
Subunits in Homo sapiens: bifunctional ATP sulfurylase/adenosine 5'-phosphosulfate kinase. Full-length enzyme and its constituent adenosine 5'-phosphosulfate kinase and ATP sulfurylase domains are individually expressed. MW is determined by SDS-PAGE for the recombinant full-length enzyme 70000 Da, for the ATP sulfurylase domain 50000 Da, and for the adenosine 5'-phosphosulfate kinase domain 22000 Da [Yanagisawa 1998]; native enzyme, a dimer with each 71 kDa subunit containing an adenosine triphosphate sulfurylase and an adenosine 5'-hosphosulfate kinase domain, catalyzes the overall formation of PAPS from ATP and inorganic sulfate [Lansdon 2004]; dimer (the bifunctional PAPS synthase comprises a C-terminal ATP sulfurylase domain and an N-terminal APS kinase domain connected by a short irregular linker) [Mueller 2013]
Molecular weight in Homo sapiens: bifunctional ATP sulfurylase/adenosine 5'-phosphosulfate kinase. Full-length enzyme and its constituent adenosine 5'-phosphosulfate kinase and ATP sulfurylase domains are individually expressed. MW is determined by SDS-PAGE for the recombinant full-length enzyme 70000 Da, for the ATP sulfurylase domain 50000 Da, and for the adenosine 5'-phosphosulfate kinase domain 22000 Da [Yanagisawa 1998]; 133000 Da (isoform PAPSS1, gel filtration) [Schroeder 2012]
Stability in Homo sapiens: adenylyl sulfate, APS, is a highly specific stabilizer of bifunctional PAPS synthases. APS most likely stabilizes the APS kinase part of these proteins by forming a dead-end enzyme-ADP-APS complex at APS concentrations between 0.0005 and 0.005 mM. At higher concentrations, APS may bind to the catalytic centers of ATP sulfurylase [Mueller 2013]
Crystal structure in Homo sapiens: PAPSS1 crystal structures analysis, PDB IDs 2GIF, 2OFW, 1XNJ, and 2PEY [Mueller 2013]
Cloning in Homo sapiens: bifunctional ATP sulfurylase/adenosine 5'-phosphosulfate kinase. Full-length enzyme and its constituent adenosine 5'-phosphosulfate kinase and ATP sulfurylase domains are individually expressed [Yanagisawa 1998]; isoform PAPS synthase 1 wild type and mutant proteins are expressed in Escherichia coli [Schroeder 2012]
Purification in Homo sapiens: bifunctional ATP sulfurylase/adenosine 5'-phosphosulfate kinase. Full-length enzyme and its constituent adenosine 5'-phosphosulfate kinase and ATP sulfurylase domains are individually expressed and purified [Yanagisawa 1998]; glutathione Sepharose column chromatography and Superdex 200 gel filtration [Schroeder 2012]
Names used in Homo sapiens: adenosine triphosphate sulfurylase (native enzyme, a dimer with each 71 kDa subunit containing an adenosine triphosphate sulfurylase and an adenosine 5'-hosphosulfate kinase domain, catalyzes the overall formation of PAPS from ATP and inorganic sulfate) [Lansdon 2004]; 3'-phospho-adenosine-5'-phosphosulphate synthase [Schroeder 2012]; ATP sulphurylase [Schroeder 2012]; PAPS synthase [Schroeder 2012, Barrett 2015]; PAPSS1 (isoform) [Schroeder 2012]; PAPSs2 (isoform) [Schroeder 2012]; 3'-phosphoadenosine-5'-phosphosulfate synthase [Barrett 2015]; PAPSS1 [Barrett 2015, Mueller 2013]; ATP sulfurylase [Mueller 2013]; PAPS synthase 1 [Mueller 2013]; PAPS synthase 2 [Mueller 2013]

Protein in Saccharomyces cerevisiae: studied in [Robbins 1956, Renosto 1990, Hawes 1973, Bicknell 1982, Karamohamed 1999]; var. ellipsoideus Hansen, non-sulfite producing strain [Heinzel 1976]; MET3 (P08536) [Ullrich 2001]
Reaction and mechanism in Saccharomyces cerevisiae: ATP + sulfate = diphosphate + adenylyl sulfate (sequential reaction mechanism in which both substrates bind before any product is released) [Hawes 1973]
Substrates and products in Saccharomyces cerevisiae: ATP + sulfate <=> diphosphate + adenylylsulfate [Robbins 1956, Renosto 1990, Hawes 1973, Heinzel 1976, Karamohamed 1999, Ullrich 2001]; ATP + MoO42- -> AMP + adenylylmolybdate [Hawes 1973]; ATP + sulfate <=> diphosphate + adenylyl sulfate [Hawes 1973]; radioisotopic exchange between the adenosine 5'-sulfatophosphate and SO42- occurs only in the presence of either MgATP2- or diphosphate [Hawes 1973]; ATP + sulfate <=> diphosphate + adenylylsulfate (the enzyme catalyzes nucleotidyl transfer with inversion of configuration at phosphorus and with a stereoselectivity in excess of 94%) [Bicknell 1982]
Metals and ions in Saccharomyces cerevisiae: Mg2+ (or an other divalent cation required) [Robbins 1956]; Mg2+ (optimal concentration is 3 mM) [Heinzel 1976]
Inhibitors (-) in Saccharomyces cerevisiae: adenosine 5'-phosphosulfate [Hawes 1973]; ATP [Hawes 1973]; SO42- (competitive with respect to MoO42-) [Hawes 1973]; Sulfide [Hawes 1973]; adenosine 5'-phosphosulfate (1 mM, 90% inhibition) [Heinzel 1976]; Cys (2 mM, slight) [Heinzel 1976]; Met (2 mM, slight) [Heinzel 1976]; Sulfide (4 mM, 65% inhibition) [Heinzel 1976]; ADP [Ullrich 2001]; ClO4- [Ullrich 2001]
Ki in Saccharomyces cerevisiae: 2 mM for SO42- (pH 8.0, 30°C) [Hawes 1973]; 3.4 mM for Sulfide (pH 8.0, 30°C) [Hawes 1973]
KM in Saccharomyces cerevisiae: 0.07 mM for ATP (pH 8.0, 30°C) [Hawes 1973]; 0.07 mM for ATP (ATP in form of MgATP2-) [Hawes 1973]; 0.17 mM for MoO42- (pH 8.0, 30°C) [Hawes 1973]
Specific activity in Saccharomyces cerevisiae: 0.69 µmol/min/mg [Hawes 1973]; 140 µmol/min/mg [Karamohamed 1999]
Subunits in Saccharomyces cerevisiae: x * 60000, SDS-PAGE [Renosto 1990]; octamer (8 * 59300, SDS-PAGE) [Karamohamed 1999]
Molecular weight in Saccharomyces cerevisiae: 60000 Da (x * 60000, SDS-PAGE) [Renosto 1990]; 59300 Da (8 * 59300, SDS-PAGE) [Karamohamed 1999]; 470000 Da (recombinant enzyme, gel filtration) [Karamohamed 1999]
pH optimum in Saccharomyces cerevisiae: 7-9 [Hawes 1973]; 8-8.5 [Heinzel 1976]
pH range in Saccharomyces cerevisiae: 7.7-9 (pH 7.7: about 75% of maximal activity, pH 9.0: about 70% of maximal activity) [Heinzel 1976]
Storage in Saccharomyces cerevisiae: -15°C, stable [Hawes 1973]
Crystal structure in Saccharomyces cerevisiae: crystal structures of ATP sulfurylase with thiosulfate, ADP and chlorate [Ullrich 2001]
Cloning in Saccharomyces cerevisiae: ATP sulfurylase cDNA from MET3 on chromosome X is amplified and expressed in Escherichia coli XL1-Blue. The synthesis of the enzyme is directed by an expression system that employs the regulatory genes of Vibrio fischeri [Karamohamed 1999]
Purification in Saccharomyces cerevisiae: recombinant enzyme [Karamohamed 1999]

Protein in Aquifex aeolicus: sat/cysC (O67174) [Hanna 2002]; studied in [Yu 2007]
Natural substrates and products in Aquifex aeolicus: the enzyme may also function to produce 3'-phosphoadenosine 5'-phosphosulfate for sulfate ester formation or sulfate assimilation [Hanna 2002]
Substrates and products in Aquifex aeolicus: ATP + MoO42- -> AMP + adenylylmolybdate [Hanna 2002]; ATP + sulfate <=> diphosphate + adenylylsulfate [Hanna 2002, Yu 2007]; MgATP2- + adenylyl sulfate <=> MgADP- + 3-phosphoadenylyl sulfate (reaction carried out by the APS kinase activity of the bifunctional enzyme) [Yu 2007]; MgATP2- + sulfate <=> magnesium diphosphate + adenylyl sulfate (reaction carried out by the ATP sulfurylase activity of the bifunctional enzyme) [Yu 2007]
Metals and ions in Aquifex aeolicus: Mg2+ (required for activity) [Yu 2007]
Inhibitors (-) in Aquifex aeolicus: ClO3- [Hanna 2002]; ClO4- (competitive with sulfate and adenylyl sulfate) [Hanna 2002]; FSO3- [Hanna 2002]; NO3- [Hanna 2002]
KM in Aquifex aeolicus: 0.0051 mM for adenosine 5'-phosphosulfate (pH 8.0, 37°C) [Hanna 2002]; 0.057 mM for diphosphate (pH 8.0, 30°C) [Hanna 2002]; 0.15 mM for MoO42- (pH 8.0, 30°C) [Hanna 2002]; 0.23 mM for MgATP2- (pH 8.0, 30°C, reaction with MoO42-) [Hanna 2002]; 1.1 mM for MgATP2- (pH 8.0, 30°C, reaction with SO42-) [Hanna 2002]; 3.3 mM for SO42- (pH 8.0, 30°C) [Hanna 2002]
Specific activity in Aquifex aeolicus: 0.013 µmol/min/mg (purified enzyme has an activity of 0.013-0.016 micromol/min/mg) [Yu 2007]
Subunits in Aquifex aeolicus: tetramer (4 * 62800, calculation from amino acid sequence) [Hanna 2002]; homodimer (x-ray crystallography) [Yu 2007]
Molecular weight in Aquifex aeolicus: 62800 Da (4 * 62800, calculation from amino acid sequence) [Hanna 2002]; 260000 Da (gel filtration) [Hanna 2002]
pH range in Aquifex aeolicus: 7-8.5 [Hanna 2002]
Thermal stability in Aquifex aeolicus: 90 °C (half-life: more than 1 h) [Hanna 2002]; the thermal stability of the Aquifex aeolicus ATP-sulfurylase-APS kinase can be explained by the 43% decreased cavity volume found within the protein core [Yu 2007]
Crystal structure in Aquifex aeolicus: crystals are grown by hanging drop vapor diffusion at 25°C in 40% (v/v) ethanol, 1% (w/v) PEG 6000, 50 mM sodium acetate and 5 mM MgATP, X-ray crystal structure analysis shows that the protein dimerizes through its APS kinase domain and contains ADP bound in all four active sites [Yu 2007]; hanging drop vapour diffusion method, at 25 °C, in 40% (v/v) ethanol, 1.0% (w/v) PEG 6000, 50 mM sodium acetate and 5 mM Mg-ATP [Yu 2007]
Cloning in Aquifex aeolicus: expression in Escherichia coli BL-21 [Hanna 2002]; Aquifex aeolicus ATP-sulfurylase-APS kinase is expressed in an Escherichia coli pET vector expression system [Yu 2007]; expressed in Escherichia coli [Yu 2007]
Purification in Aquifex aeolicus: hydroxyapatite column chromatography, DEAE cellulose column chromatography, and gel filtration [Yu 2007]; protein is purified by sequential chromatographies on hydroxyapatite, DEAE cellulose and gel filtration [Yu 2007]
Names used in Aquifex aeolicus: ATP sulfurylase-APS kinase [Yu 2007]; ATP sulfurylase-APS kinase (Aquifex aeolicus expresses a gene product that exhibits both ATP sulfurylase and adenosine-5'-phosphosulfate kinase activities) [Yu 2007]

Protein in Brassica capitata: studied in [Osslund 1982]
Reaction and mechanism in Brassica capitata: ATP + sulfate = diphosphate + adenylyl sulfate (obligatory ordered kinetic mechanism with MgATP2- adding before MoO42- or SO42- and Mg-diphosphate leaving before AMP + MoO42- or adenosine 5'-phosphosulfate) [Osslund 1982]
Substrates and products in Brassica capitata: ATP + molybdate <=> diphosphate + adenylyl molybdate [Osslund 1982]; ATP + MoO42- -> AMP + adenylylmolybdate [Osslund 1982]; ATP + sulfate <=> diphosphate + adenylylsulfate [Osslund 1982]; ATP + sulfate <=> diphosphate + adenylyl sulfate [Osslund 1982]
Inhibitors (-) in Brassica capitata: adenosine 5'-phosphosulfate [Osslund 1982]; ClO3- [Osslund 1982]; MgATP2- [Osslund 1982]
Ki in Brassica capitata: 0.0015 mM for adenosine 5'-phosphosulfate (pH 8.0, 30°C, product inhibitor) [Osslund 1982]; 0.3 mM for ClO3- (pH 8.0, 30°C) [Osslund 1982]; 0.75-1.3 mM for MgATP2- (pH 8.0, 30°C) [Osslund 1982]
KM in Brassica capitata: 0.00071 mM for diphosphate (pH 8.0, 30°C) [Osslund 1982]; 0.001 mM for adenosine 5'-phosphosulfate (pH 8.0, 30°C) [Osslund 1982]; 0.31 mM for ATP (pH 8.0, 30°C, SO42- as substrate) [Osslund 1982]; 0.31 mM for ATP (ATP in form of MgATP2-) [Osslund 1982]; 0.33 mM for ATP (pH 8.0, 30°C, MoO42- as substrate) [Osslund 1982]; 0.33 mM for ATP (ATP in form of MgATP2-) [Osslund 1982]; 0.64 mM for MoO42- (pH 8.0, 30°C) [Osslund 1982]; 0.87 mM for SO42- (pH 8.0, 30°C) [Osslund 1982]
kcat in Brassica capitata: 3.13 s-1 for ATP (pH 8.0, 30°C, synthesis of adenosine 5'-phosphosulfate) [Osslund 1982]; 3.13 s-1 for SO42- (pH 8.0, 30°C, synthesis of adenosine 5'-phosphosulfate) [Osslund 1982]; 36 s-1 for ATP (pH 8.0, 30°C, molybdolysis) [Osslund 1982]; 36 s-1 for diphosphate (pH 8.0, 30°C, synthesis of ATP) [Osslund 1982]; 36 s-1 for adenosine 5'-phosphosulfate (pH 8.0, 30°C, synthesis of ATP) [Osslund 1982]
Specific activity in Brassica capitata: 3.3 µmol/min/mg (synthesis of adenosine 5'-phosphosulfate) [Osslund 1982]; 4.3 µmol/min/mg (Mg-diphosphate-MgATP2-exchange) [Osslund 1982]; 30 µmol/min/mg [Osslund 1982]; 38 µmol/min/mg (molybdolysis, and synthesis of MgATP2-) [Osslund 1982]
Source tissue in Brassica capitata: leaf [Osslund 1982]
Subunits in Brassica capitata: dimer (2 * 56000-57000, 2 band of 56000 Da and of 57000 Da, the 56000 Da protein perhaps is a partially proteolyzed subunit, SDS-PAGE) [Osslund 1982]
Molecular weight in Brassica capitata: 108000 Da (glycerol density gradient centrifugation) [Osslund 1982]
pH optimum in Brassica capitata: 8 [Osslund 1982]

Protein in Desulfovibrio desulfuricans: studied in [Peck 1974]; ATCC 27774 [Gavel 1998]; strain ATCC 27774 [Gavel 2008]
Natural substrates and products in Desulfovibrio desulfuricans: ATP + sulfate <=> diphosphate + adenylylsulfate [Gavel 1998]
Substrates and products in Desulfovibrio desulfuricans: ATP + CrO42- -> AMP + adenylyl-chromate (the ATP-sulfurylase catalyzes the hydrolysis of ATP to AMP and diphosphate in presence of MoO42-, CrO42-, WO42- or SO32-. The rate of the reaction with MoO42- is almost 100fold faster than the rate with sulfate) [Peck 1974]; ATP + MoO42- -> AMP + adenylylmolybdate (the ATP-sulfurylase catalyzes the hydrolysis of ATP to AMP and diphosphate in presence of MoO42-, CrO42-, WO42- or SO32-. The rate of the reaction with MoO42- is almost 100fold faster than the rate with sulfate) [Peck 1974]; ATP + sulfate <=> diphosphate + adenylylsulfate [Peck 1974]; ATP + WO42- -> AMP + adenylyl-wolframate (the ATP-sulfurylase catalyzes the hydrolysis of ATP to AMP and diphosphate in presence of MoO42-, CrO42-, WO42- or SO32-. The rate of the reaction with MoO42- is almost 100fold faster than the rate with sulfate) [Peck 1974]; ATP + sulfate -> diphosphate + adenylylsulfate [Gavel 2008]
Metals and ions in Desulfovibrio desulfuricans: Mg2+ (divalent cation required, Mg2+ is optimal for bacteria) [Peck 1974]; Cobalt (metalloprotein. Either cobalt or zinc binds endogenously at presumably equivalent metal binding sites and is tetrahedrally coordinated to one nitrogen and three sulfur atoms) [Gavel 1998]; Cobalt (contains 1.89 mol of zinc per mol of protein) [Gavel 1998]; Zinc (contains 0.72 mol of zinc per mol of protein) [Gavel 1998]; Zinc (metalloprotein. Either cobalt or zinc binds endogenously at presumably equivalent metal binding sites and is tetrahedrally coordinated to one nitrogen and three sulfur atoms) [Gavel 1998]; Co2+ (contains cobalt) [Gavel 2008]; Zn2+ (contains zinc) [Gavel 2008]
Specific activity in Desulfovibrio desulfuricans: 22.5 µmol/min/mg [Gavel 1998]
Subunits in Desulfovibrio desulfuricans: trimer (3 * 47100, electrospray mass spectrometry) [Gavel 1998]; monomer (1 * 47000) [Gavel 2008]
Molecular weight in Desulfovibrio desulfuricans: 47100 Da (3 * 47100, electrospray mass spectrometry) [Gavel 1998]; 138000 Da (gel filtration) [Gavel 1998]; 47000 Da [Gavel 2008]
Thermal stability in Desulfovibrio desulfuricans: 55 °C (5 min, 50% loss of activity) [Peck 1974]
Storage in Desulfovibrio desulfuricans: 4°C, 50 mM MOPS buffer, pH 7.4, 0.2 mM CoCl2, 0.2 mM ZnCl2, stable for 48 h [Gavel 1998]
Crystal structure in Desulfovibrio desulfuricans: hanging drop vapour diffusion method, using 3 M ammonium sulfate, 100 mM Tris-HCl pH 7.5 with 10% (v/v) MPD [Gavel 2008]
Cloning in Desulfovibrio desulfuricans: expressed in Escherichia coli [Gavel 2008]
Purification in Desulfovibrio desulfuricans: DEAE-52 cellulose column chromatography, Source 15Q column chromatography, Superdex 200 gel filtration, and hydroxyapatite column chromatography [Gavel 2008]
Names used in Desulfovibrio desulfuricans: adenosine triphosphate sulfurylase [Gavel 2008]; ATPS [Gavel 2008]; MgATP:sulfate adenylyltransferase [Gavel 2008]

References:
[Robbins 1956] Robbins, P.W.; Lipmann, F. The enzymatic sequence in the biosynthesis of active sulfate (1956), J. Am. Chem. Soc., 78, 6409-6410.
[Deyrup 1999a] Deyrup, A.T.; Krishnan, S.; Singh, B.; Schwartz, N.B. Activity and stability of recombinant bifunctional rearranged and monofunctional domains of ATP-sulfurylase and adenosine 5'-phosphosulfate kinase (1999), J. Biol. Chem., 274, 10751-10757.
[Peck 1974] Peck, H.D. Sulfation linked to ATP cleavage (1974), The Enzymes, 3rd. Ed. (Boyer, P. D. , ed. ), 10, 651-669.
[Renosto 1990] Renosto, F.; Martin, R.L.; Wailes, L.M.; Daley, L.A.; Segel, I.H. Regulation of inorganic sulfate activation in filamentous fungi. Allosteric inhibition of ATP sulfurylase by 3-phosphoadenosine-5-phosphosulfate (1990), J. Biol. Chem., 265, 10300-10308.
[Shoyab 1972] Shoyab, M.; Su, L.Y.; Marx, W. Purification and properties of ATP-sulfurylase from Furth mouse mastocytoma (1972), Biochim. Biophys. Acta, 258, 113-124.
[Hawes 1973] Hawes, C.S.; Nicholas, D.J.D. Adenosine 5-triphosphate sulphurylase from Saccharomyces cerevisiae (1973), Biochem. J., 133, 541-550.
[Bicknell 1982] Bicknell, R.; Cullis, P.M.; Jarvest, R.L.; Lowe, G. The stereochemical course of nucleotidyl transfer catalyzed by ATP sulfurylase (1982), J. Biol. Chem., 257, 8922-8927.
[Heinzel 1976] Heinzel, M.; Trüper, H.G. Sulfite formation by wine yeasts II. Properties of ATP-sulfurylase. (1976), Arch. Microbiol., 107, 293-297.
[Deyrup 1998] Deyrup, A.T.; Krishnan, S.; Cockburn, B.N.; Schwartz, N.B. Deletion and site-directed mutagenesis of the ATP-binding motif (P-loop) in the bifunctional murine ATP-sulfurylase/adenosine 5'-phosphosulfate kinase enzyme (1998), J. Biol. Chem., 273, 9450-9456.
[Osslund 1982] Osslund, T.; Chandler, C.; Segel, I.H. ATP sulfurylase from higher plants. Purification and preliminary kinetics studies on the cabbage leaf enzyme (1982), Plant Physiol., 70, 39-45.
[Hanna 2002] Hanna, E.; MacRae, I.J.; Medina, D.C.; Fisher, A.J.; Segel, I.H. ATP sulfurylase from the hyperthermophilic chemolithotroph Aquifex aeolicus (2002), Arch. Biochem. Biophys., 406, 275-288.
[Deyrup 1999b] Deyrup, A.T.; Singh, B.; Krishnan, S.; Lyle, S.; Schwartz, N.B. Chemical modification and site-directed mutagenesis of conserved HXXH and PP-loop motif arginines and histidines in the murine bifunctional ATP sulfurylase/adenosine 5'-phosphosulfate kinase (1999), J. Biol. Chem., 274, 28929-28936.
[Karamohamed 1999] Karamohamed, S.; Nilsson, J.; Nourizad, K.; Ronaghi, M.; Pettersson, B.; Nyren, P. Production, Purification, and Luminometric Analysis of Recombinant Saccharomyces cerevisiae MET3 Adenosine Triphosphate Sulfurylase Expressed in Escherichia coli (1999), Protein Expr. Purif., 15, 381-388.
[Yanagisawa 1998] Yanagisawa, K.; Sakakibara, Y.; Suiko, M.; Takami, Y.; Nakayama, T.; Nakajima, H.; Takayanagi, K.; Natori, Y.; Liu, M.C. cDNA cloning, expression, and characterization of the human bifunctional ATP sulfurylase/adenosine 5'-phosphosulfate kinase enzyme (1998), Biosci. Biotechnol. Biochem., 62, 1037-1040.
[Gavel 1998] Gavel, O.Y.; Bursakov, S.A.; Calvete, J.J.; George, G.N.; Moura, J.J.G.; Moura, I. ATP Sulfurylases from sulfate-reducing bacteria of the genus Desulfovibrio. A novel metalloprotein containing cobalt and zZinc (1998), Biochemistry, 37, 16225-16232.
[Ullrich 2001] Ullrich, T.C.; Huber, R. The complex structures of ATP sulfurylase with thiosulfate, ADP and chlorate reveal new insights in inhibitory effects and the catalytic cycle (2001), J. Mol. Biol., 313, 1117-1125.
[Lansdon 2004] Lansdon, E.B.; Fisher, A.J.; Segel, I.H. Human 3'-phosphoadenosine 5'-phosphosulfate synthetase (isoform 1, brain): kinetic properties of the adenosine triphosphate sulfurylase and adenosine 5'-phosphosulfate kinase domains (2004), Biochemistry, 43, 4356-4365.
[Yu 2007] Yu, Z.; Lansdon, E.B.; Segel, I.H.; Fisher, A.J. Crystal structure of the bifunctional ATP sulfurylase-APS kinase from the chemolithotrophic thermophile Aquifex aeolicus (2007), J. Mol. Biol., 365, 732-743.
[Alnouti 2006] Alnouti, Y.; Klaassen, C.D. Tissue distribution and ontogeny of sulfotransferase enzymes in mice (2006), Toxicol. Sci., 93, 242-255.
[Gavel 2008] Gavel, O.Y.; Kladova, A.V.; Bursakov, S.A.; Dias, J.M.; Texeira, S.; Shnyrov, V.L.; Moura, J.J.; Moura, I.; Romao, M.J.; Trincao, J. Purification, crystallization and preliminary X-ray diffraction analysis of adenosine triphosphate sulfurylase (ATPS) from the sulfate-reducing bacterium Desulfovibrio desulfuricans ATCC 27774 (2008), Acta Crystallogr. Sect. F, 64, 593-595.
[Schroeder 2012] Schroeder, E.; Gebel, L.; Eremeev, A.A.; Morgner, J.; Grum, D.; Knauer, S.K.; Bayer, P.; Mueller, J.W. Human PAPS synthase isoforms are dynamically regulated enzymes with access to nucleus and cytoplasm (2012), PLoS ONE, 7, e29559.
[Barrett 2015] Barrett, K.G.; Fang, H.; Cukovic, D.; Dombkowski, A.A.; Kocarek, T.A.; Runge-Morris, M. Upregulation of UGT2B4 expression by 3-phosphoadenosine-5-phosphosulfate synthase knockdown: implications for coordinated control of bile acid conjugation (2015), Drug Metab. Dispos., 43, 1061-1070.
[Mueller 2013] Mueller, J.W.; Shafqat, N. Adenosine-5-phosphosulfate - a multifaceted modulator of bifunctional 3-phospho-adenosine-5-phosphosulfate synthases and related enzymes (2013), FEBS J., 280, 3050-3057.